Adenylate cyclase type 1 (ADCY1, UniProt Q08828)

Organism: Homo sapiens
Cofactors: 2 Magnesium
EC: 4.6.1.1

Function
This is a calmodulin-sensitive adenylyl cyclase. May be involved in regulatory processes in the central nervous system. It may play a role in memory acquisition and learning.

Reactions catalysed
Adenosine triphosphate => cAMP + Pyrophosphate
Adenosine triphosphate => cAMP + 2 Phosphate

Regulation
Guanine nucleotide-binding protein alpha activates (+) Adenylate cyclase type 1
Adenylate cyclase type 1 activates (+) cAMP
Beta-1 adrenergic receptor inhibits (-) Adenylate cyclase type 1